myo1ea (ZFIN:ZDB-GENE-030131-5127)
Organism: Danio rerio
Type: Gene Ontology causal activity model

Annotated activities:
- myo1ea acts causally upstream of or within glomerular filtration [genetic interaction: PMID 23977349]
- myo1ea acts causally upstream of or within glomerulus development [genetic interaction: PMID 23977349]